Olfr1443 (MGI:MGI:3031277)
Organism: Mus musculus
Type: Gene Ontology causal activity model

Annotated activities:
- Or5b95 acts causally upstream of or within sensory perception of smell [PMID 14611657]
- Or5b95 acts causally upstream of or within G protein-coupled receptor signaling pathway [PMID 14611657]
- Or5b95 has olfactory receptor activity [PMID 14611657]
Other statements:
- Or5b95 (located in membrane) [PMID 14611657]